Ligand: H2-K1
Organism: Mus musculus
Protein name: H-2 class I histocompatibility antigen, K-B alpha chain

Receptors in cell-cell communication lists:
- Cd8a (T-cell surface glycoprotein CD8 alpha chain): listed by CellChatDB v2, LIANA mouse consensus; MHC-I signalling; cell-cell contact; KEGG: mmu04514
- Cd8b1: listed by CellChatDB v2, LIANA mouse consensus; MHC-I signalling; cell-cell contact; KEGG: mmu04514
- Aplp2 (Amyloid beta precursor like protein 2): listed by LIANA mouse consensus
- Cd3d (T-cell surface glycoprotein CD3 delta chain): listed by LIANA mouse consensus
- Cd3g (T-cell surface glycoprotein CD3 gamma chain): listed by LIANA mouse consensus
- Erbb2 (Receptor tyrosine-protein kinase erbB-2): listed by LIANA mouse consensus
- Kir3dl1 (Killer cell immunoglobulin-like receptor 3DL1): listed by CellChatDB v2; MHC-I signalling; cell-cell contact; PMID 28484462
- Klra: listed by CellChatDB v2; MHC-I signalling; cell-cell contact; PMID 24223577